Pathway figure: Androgen signal pathways
Paper: Androgen actions on endothelium functions and cardiovascular diseases. Jing-Jing Cai, et al. J Geriatr Cardiol. 2016 Feb;13(2):183-196. PMC4854959, F1
Automatic matches of the figure's words to Homo sapiens gene names (unchecked): SHBG, SRC, AR, SMAD3, SRY

Caption: The steroidal androgens, testosterone and DHT, mediate their biological effects predominantly through genomic pathway by binding to the AR and translocation into the nucleus, thereby facilitating the ability of AR to bind to its cognate response element, and recruiting coregulators to regulate the expression of target genes (left side). The nongenomic stimulation of second messenger cascades by androgens exerts biological effects through modulation of the transcriptional activity of AR or other transcription factors (right side). AR: androgen receptor; ARA: androgen receptor activator; ARE: androgen response element; cAMP: cyclic adenosine monophosphate; DHT: dihydrotestosterone; GPCR: G-protein coupled receptor; HSP: heat shock protein; MAPKs: mitogen-activated protein kinases; PKA: protein kinase A; PKC: protein kinase C; SHBG: steroid hormone binding globulin; SHBGR: SHBG receptor; Src: tyrosine kinase C; SHC: Src homology 2 domain-containing.
